Pyruvic Acid
Columbidae, Comparative Toxicogenomics Database, MeSH D019289

Interactions in context:
- [Pyruvic Acid co-treated with manganese chloride] promotes the reaction [NADP binds to ME1 protein] (PMID 7356971)
